Pathway figure: Screening for potential skin benefits of edible botanical extracts on a model associating in-vitro intestinal barrier passage with ex vivo human skin
Paper: Screening for potential skin benefits of edible botanical extracts on a model associating in-vitro intestinal barrier passage with ex vivo human skin. Damien Guillemet, et al. Biochem Biophys Rep. 2025 Dec;44(NA). PMC12641193, F4
Candidate Homo sapiens genes, from OCR of the figure and alias matching: EDNRA, GHR, PPARG, AREG, ANGPT2, EBF1

Caption: Effect of basolateral conditioned medium (BM) from Caco-2 treated or not (Control) with Olive extract, Hibiscus extract, Combination of immortelle and clove extracts and Cranberry extracts on the biological process “synthesis of lipid” in ex vivo skin explants - IPA pathway analysis
